EC 3.5.3.10: D-arginase (BRENDA)
BRENDA pathways: arginine metabolism
KEGG pathways: Arginine and proline metabolism
MetaCyc pathways: L-arginine degradation IX (arginine:pyruvate transaminase pathway); L-arginine degradation VIII (arginine oxidase pathway); L-arginine degradation X (arginine monooxygenase pathway); L-arginine degradation XII

Protein:
- Canis lupus familiaris, Cavia porcellus, Homo sapiens, Mus musculus, Oryctolagus cuniculus, Rattus norvegicus, Sus scrofa, toad [Nadai 1958]
- gbh (Q8KZT5) (strain KUJ8602); Arthrobacter sp., Arthrobacter sp. KUJ 8602 [Arakawa 2003]

Reaction and mechanism:
- D-arginine + H2O = D-ornithine + urea (enzyme is identical with guanidinobutyrase, EC 3.5.3.7, substrate guanidino group binding sequence); Arthrobacter sp. [Arakawa 2003]

Natural substrates and products:
- D-arginine + H2O -> ?; Cavia porcellus, Mus musculus, Homo sapiens, Rattus norvegicus, Sus scrofa, Oryctolagus cuniculus, Canis lupus familiaris, toad [Nadai 1958]

Substrates and products:
- 3-guanidinopropionate + H2O -> 3-aminopropanoate + urea; Arthrobacter sp., Arthrobacter sp. KUJ 8602 [Arakawa 2003]
- 4-Guanidinobutyrate + H2O -> 4-Aminobutyrate + urea (preferred substrate); Arthrobacter sp., Arthrobacter sp. KUJ 8602 [Arakawa 2003]
- D-arginine + H2O -> D-ornithine + urea; Cavia porcellus, Mus musculus, Homo sapiens, Rattus norvegicus, Sus scrofa, Oryctolagus cuniculus, Canis lupus familiaris, toad, Arthrobacter sp., Arthrobacter sp. KUJ 8602 [Nadai 1958, Arakawa 2003]
- L-arginine + H2O -> L-ornithine + urea; Arthrobacter sp., Arthrobacter sp. KUJ 8602 [Arakawa 2003]

Metals and ions:
- Co2+ (activation); Mus musculus [Nadai 1958]
- Co2+ (can substitute for Zn2+); Arthrobacter sp. [Arakawa 2003]
- Fe2+ (activation); Mus musculus [Nadai 1958]
- Mn2+ (activation); Mus musculus [Nadai 1958]
- Mn2+ (can partially substitute for Zn2+); Arthrobacter sp. [Arakawa 2003]
- Zn2+ (1 g-atom bound to 1 mol of subunit, dependent on, removal causes loss of activity); Arthrobacter sp. [Arakawa 2003]

Inhibitors (-):
- inhibition by thiol carboxylate, metal binding sequence; Arthrobacter sp. [Arakawa 2003]
- 1,10-phenanthroline (inactivation due to removal of bound Zn2+, reversible by Zn2+ and Co2+, and partially by Mn2+); Arthrobacter sp. [Arakawa 2003]
- 5-Aminovalerate (competitive inhibition); Arthrobacter sp. [Arakawa 2003]
- Ag+; Mus musculus [Nadai 1958]
- Al3+; Mus musculus [Nadai 1958]
- Cu2+; Mus musculus [Nadai 1958]
- F-; Mus musculus [Nadai 1958]
- Hg2+; Mus musculus [Nadai 1958]
- L-Lys; Mus musculus [Nadai 1958]
- L-Orn; Mus musculus [Nadai 1958]
- Mercaptoacetate (strong mixed-type inhibitor); Arthrobacter sp. [Arakawa 2003]
- Zn2+; Mus musculus [Nadai 1958]
- Zr4+; Mus musculus [Nadai 1958]

Specific activity:
- 8.71 µmol/min/mg (purified enzyme); Arthrobacter sp. [Arakawa 2003]

Localisation:
- soluble; Arthrobacter sp. [Arakawa 2003]

Source tissue:
- the cells can use D-arginine as sole carbon and nitrogen source; Arthrobacter sp. [Arakawa 2003]
- culture-condition:L-arginine-grown cell; Arthrobacter sp. [Arakawa 2003]
- kidney; Mus musculus, Homo sapiens, Rattus norvegicus, Sus scrofa, Oryctolagus cuniculus, Canis lupus familiaris, toad [Nadai 1958]
- liver; Mus musculus, Homo sapiens, Rattus norvegicus, Sus scrofa, Oryctolagus cuniculus, Canis lupus familiaris, toad [Nadai 1958]

Subunits:
- hexamer (6 * 40000, SDS-PAGE); Arthrobacter sp. [Arakawa 2003]

Molecular weight:
- 232000 Da (gel filtration); Arthrobacter sp. [Arakawa 2003]
- 40000 Da (6 * 40000, SDS-PAGE); Arthrobacter sp. [Arakawa 2003]

pH optimum:
- 9 (with substrate 4-guanidinobutyrate); Arthrobacter sp. [Arakawa 2003]
- 9.5; Mus musculus [Nadai 1958]
- 9.5 (with substrate D-arginine); Arthrobacter sp. [Arakawa 2003]

pH range:
- 7-10; Mus musculus [Nadai 1958]

Temperature optimum:
- 37 °C (assay at); Arthrobacter sp. [Arakawa 2003]

Thermal stability:
- 20% loss of activity in 24 h due to autolysis; Mus musculus [Nadai 1958]
- 37 °C (70% loss of activity in 24 h due to autolysis); Mus musculus [Nadai 1958]
- 55 °C (10 min, 50% loss of activity in absence of Mn2+, 10% loss of activity in presence of Mn2+); Mus musculus [Nadai 1958]

Stability:
- unstable; Cavia porcellus, Mus musculus, Homo sapiens, Rattus norvegicus, Sus scrofa, Oryctolagus cuniculus, Canis lupus familiaris, toad [Nadai 1958]

Cloning:
- DNA and amino acid sequence determination and analysis, subcloning in Escherichia coli; Arthrobacter sp. [Arakawa 2003]

Purification:
- 113fold; Arthrobacter sp. [Arakawa 2003]

Names used:
- enzyme is identical with guanidinobutyrase, EC 3.5.3.7; Arthrobacter sp. [Arakawa 2003]

References:
[Nadai 1958] Nadai, Y. Studies on arginase. II. distribution and properties of D-arginase (D-arginine-splitting arginase) (1958), J. Bacteriol., 45, 1011-1020.
[Arakawa 2003] Arakawa, N.; Igarashi, M.; Kazuoka, T.; Oikawa, T.; Soda, K. D-arginase of Arthrobacter sp. KUJ 8602: characterization and its identity with Zn(2+)-guanidinobutyrase (2003), J. Biochem., 133, 33-42.